GATE-16-PE (GABARAP-L2/GATE-16 form II)
Signalling relations curated in SPIKE. Organism: Homo sapiens.
GABARAP-L2/GATE-16 form II conjugated to PE

Complex with members: PE, GABARAPL2
Upstream: ATG4B inhibits (-) GATE-16-PE by proteolytic processing, acting on PE [Hemelaar 2003, PMID 14530254] [Tanida 2004, PMID 15187094]
Upstream: ATG4A inhibits (-) GATE-16-PE by proteolytic processing, acting on PE. delipidation enables recycling of GATE-16 [Scherz-Shouval 2003, PMID 12473658]
Interacts with: Autophagosome [PMID 15169837]